GEMIN2: innate immunity interactions
Curated in InnateDB. Organism: Homo sapiens.

- BMI1 physically associates with GEMIN2 (physical association). coimmunoprecipitation, epithelial cell, prostate gland, PMID 24457600